Regulator: SMAD2
Type: protein
Organism: Homo sapiens
Identifier: Q15796
Protein name: SMAD family member 2

Targets:
SMAD2 up-regulates the activity of LEF1 (indirect). PMID 10890911
SMAD2 up-regulates CREB1 by binding; acting in SMAD2/SMAD4. PMID 9689110
SMAD2 up-regulates MEF2A by binding; acting in SMAD2/SMAD4. PMID 11160896
SMAD2 up-regulates the activity of SMAD2 by binding. PMID 9670020
SMAD2 up-regulates the activity of SMAD4 by binding; regulator modified by phosphorylation:Ser465;Ser467. PMID 11274206
SMAD2 up-regulates the activity of SMURF2 by binding. PMID 11389444
SMAD2 is a component of SMAD2/SMAD4 (complex); regulator modified by phosphorylation:Ser465;Ser467. PMID 11274206
SMAD2 is a component of SMAD2/SMURF2 (complex). PMID 11389444
SMAD2 is a component of SMAD2/STAT3/EP300 (complex). PMID 26194464